MNXR147378: Arachidonate 5-lipoxygenase

Reaction: (5Z,8Z,11Z,14Z)-eicosatetraenoate (MNXM1107770) + O2 (MNXM735438) = (5S)-hydroperoxy-(6E,8Z,11Z,14Z)-eicosatetraenoate (MNXM730648)
Mass and charge balanced.
Compounds:
- (5Z,8Z,11Z,14Z)-eicosatetraenoate (MNXM1107770; chebi:32395), C20H31O2, charge -1, SMILES CCCCC/C=C\C/C=C\C/C=C\C/C=C\CCCC(=O)[O-]
- O2 (MNXM735438; chebi:15379), O2, charge 0, SMILES O=O
- (5S)-hydroperoxy-(6E,8Z,11Z,14Z)-eicosatetraenoate (MNXM730648; chebi:57450), C20H31O4, charge -1, SMILES CCCCC/C=C\C/C=C\C/C=C\C=C\[C@H](CCCC(=O)[O-])OO
EC numbers: 1.13.11.34 (arachidonate 5-lipoxygenase)

The same reaction in each source database:
- BiGG ALOX5 (Arachidonate 5-lipoxygenase): 5-Hydroperoxy-6-trans-8,11,14-cis-eicosatetraenoate = O2 O2 + Arachidonic acid
- KEGG R01595 (arachidonate:oxygen 5-oxidoreductase): Arachidonate + Oxygen <=> 5(S)-HPETE
- MetaCyc ARACHIDONATE-5-LIPOXYGENASE-RXN (5Delta-lipoxygenase; C-5-lipoxygenase; Delta5-lipoxygenase; LTA synthase; arachidonate:oxygen 5-oxidoreductase; arachidonic 5-lipoxygenase; arachidonic acid 5-lipoxygenase; leukotriene A4 synthase; leukotriene-A4 synthase): arachidonate + dioxygen => (5S)-HpETE
- Rhea 17485: (5Z,8Z,11Z,14Z)-eicosatetraenoate + O2 = (5S)-hydroperoxy-(6E,8Z,11Z,14Z)-eicosatetraenoate
- Rhea 48844: (5Z,8Z,11Z,14Z)-eicosatetraenoate + O2 = 5-hydroperoxy-(6E,8Z,11Z,14Z)-eicosatetraenoate
- SABIO-RK 1744: O2 + Arachidonate = 5-Hydroperoxy-6-trans-8,11,14-cis-eicosatetraenoate
- ModelSEED rxn01166 (Arachidonate:oxygen 5-oxidoreductase; R01595): O2 + Arachidonate = 5(S)-HPETE
- ModelSEED rxn19176 (arachidonate 5-lipoxygenase; 5delta-lipoxygenase; ARACHIDONATE-5-LIPOXYGENASE-RXN.c; C-5-lipoxygenase; LTA synthase; arachidonate:oxygen 5-oxidoreductase; arachidonic 5-lipoxygenase; arachidonic acid 5-lipoxygenase; delta5-lipoxygenase; leukotriene A4 synthase; leukotriene-A4 synthase): O2 + Arachidonate = (6E,8Z,11Z,14Z)-(5s)-5-hydroperoxycosa-6,8,11,14-tetraenoate
- VMH ALOX5: O2 + arachidonate => 5(S)-HPETE(1-)
